Complex: polarisome complex
Organism: Saccharomyces cerevisiae S288C
Source: CYC2008 curated catalogue

Subunits:
- BUD6
- PEA2
- SPA2

Method: Affinity Capture-Western,Two-hybrid
References: PMID 9632790